A compound

Properties
- Sequence: NVNFQKAINE KLGQYASPTA KRCCQDGVTR LPMMRSCEQR AARVQQPDCR EPFLSCCQFA ESLRKKSRDK GQAGLQR
- Type: Peptide
- Organism: Homo sapiens

Pathways
- Complement and coagulation cascades (map04610)

This compound is Complement component 4a.
KEGG compound C22541
Also called: C4a anaphylatoxin; C4a

Cross-references
- PubChem: 497619900
